Organism: Bacillus cereus (strain AH820)

Sub-pathway: (R)-pantoate from 3-methyl-2-oxobutanoate
Step 1 of 2: 3-methyl-2-oxobutanoate hydroxymethyltransferase, gene panB (BCAH820_1633), UniProt B7JHQ6, EC 2.1.2.11
  (6R)-5,10-methylene-5,6,7,8-tetrahydrofolate + 3-methyl-2-oxobutanoate + H2O = 2-dehydropantoate + (6S)-5,6,7,8-tetrahydrofolate [RHEA:11824]
  Cofactors: Mg(2+)
  Location: Cytoplasm
  Function: Catalyzes the reversible reaction in which hydroxymethyl group from 5,10-methylenetetrahydrofolate is transferred onto alpha-ketoisovalerate to form ketopantoate.
  Evidence for the pathway: by sequence model

Sub-pathway: beta-alanine from L-aspartate
Step 1 of 1: Aspartate 1-decarboxylase, gene panD (BCAH820_1635), UniProt B7JHQ8, EC 4.1.1.11
  L-aspartate + H(+) = beta-alanine + CO2 [RHEA:19497]
  Cofactors: pyruvate
  Location: Cytoplasm
  Evidence for the pathway: by sequence model

Sub-pathway: (R)-pantothenate from (R)-pantoate and beta-alanine
Step 1 of 1: Pantothenate synthetase, gene panC (BCAH820_1634), UniProt B7JHQ7, EC 6.3.2.1
  (R)-pantoate + beta-alanine + ATP = (R)-pantothenate + AMP + diphosphate + H(+) [RHEA:10912]
  Location: Cytoplasm
  Evidence for the pathway: by sequence model

Pathway: (R)-pantothenate biosynthesis (cofactor biosynthesis) in Bacillus cereus (strain AH820).
